Relations of Saccharomyces cerevisiae BAT1 in KEGG, through Pathway Commons
The pairs below are inferred automatically from reactions and complexes. Any citations are for those, not for the pair itself.

BAT1 catalyses a step that follows the step catalysed by AMD2; NFS1.
BAT1 catalyses a step that precedes the step catalysed by GPX1.